CAPN10: pathway-derived functional interactions
Reactome functional interaction network. Organism: Homo sapiens.

- CAPN10 acts on [catalysis] HTT.